ehd3 (ZFIN:ZDB-GENE-041014-352)
Organism: Danio rerio
Type: Gene Ontology causal activity model

Annotated activities:
- ehd3 acts causally upstream of or within not hemopoiesis [mutant phenotype: PMID 22139419]